Organism: Homo sapiens

Regulation collected from pathway and interaction resources:
FOXP3 (Forkhead box protein P3) regulates transcription of [this gene product] [HTRIdb; PMID 20554955]
HIF1A (Hypoxia-inducible factor 1-alpha) regulates transcription of [this gene product] [HTRIdb; PMID 19828020]

Intercellular roles and location: intracellular

Target: DNAJC8
Identifier: O75937
Protein name: DnaJ homolog subfamily C member 8